A biochemical reaction

Equation
(3R)-3-Hydroxytetradecanoyl-[acyl-carrier protein] + NADP+ <=> 3-Oxotetradecanoyl-[acp] + NADPH + H+

Compounds
  NADPH (C00005, C21H30N7O17P3)
  NADP+ (C00006, C21H29N7O17P3)
  H+ (C00080, H)
  (3R)-3-Hydroxytetradecanoyl-[acyl-carrier protein] (C04688, C14H27O2SR)
  3-Oxotetradecanoyl-[acp] (C05759, C14H25O2SR)

Substrate-product pairs
  NADPH / NADP+ (RC00001)
  (3R)-3-Hydroxytetradecanoyl-[acyl-carrier protein] / 3-Oxotetradecanoyl-[acp] (RC00029)

Pathways
  Fatty acid biosynthesis (map00061)
  Metabolic pathways (map01100)
  Fatty acid metabolism (map01212)

Modules
  Fatty acid biosynthesis, elongation (M00083)

This reaction is (3R)-3-hydroxytetradecanoyl-[acyl-carrier-protein]:NADP+ oxidoreductase.
KEGG reaction R04566

Enzymes
  3-oxoacyl-[acyl-carrier-protein] reductase (EC 1.1.1.100)
  fatty-acid synthase system (EC 2.3.1.85)
  fatty-acyl-CoA synthase system (EC 2.3.1.86)
  (EC 1.1.1.-)
  (EC 2.3.1.-)

Orthologs
  3-oxoacyl-[acyl-carrier protein] reductase (fabG, OAR1, K00059): budding yeast OAR1; Arabidopsis AT1G24360, AT3G03980, AT3G04000, AT4G13180, AT5G18210; E. coli fabG
  fatty acid synthase, animal type (FASN, K00665): human FASN
  fatty acid synthase subunit alpha, fungi type (FAS2, K00667): budding yeast FAS2
  fatty acid synthase, bacteria type (fas, K11533)
  carbonyl reductase 4 / 3-oxoacyl-[acyl-carrier protein] reductase beta subunit (CBR4, K11539): human CBR4

References
  Venkatesan R et al. Insights into mitochondrial fatty acid synthesis from the structure of heterotetrameric 3-ketoacyl-ACP reductase/3R-hydroxyacyl-CoA dehydrogenase. Nat Commun 5:4805 (2014) PMID:25203508
  Hiltunen JK et al. 17B-hydroxysteroid dehydrogenases as acyl thioester metabolizing enzymes. Mol Cell Endocrinol 489:107-118 (2019) PMID:30508570
